Regulator: KMT2A (lysine methyltransferase 2A)
Species: Homo sapiens
Database: CollecTRI2
Regulator class: DNA-binding transcription factor
Content: signed links from curated resources and from text mining of abstracts (ExTRI2); counts in brackets are statements of an increase or a decrease

Activated targets (176):
- ACTA2: ExTRI2 (2 up, 0 down); PMID 36527439
- ADAM10: ExTRI2; PMID 12946992
- ADGRA3 (adhesion G protein-coupled receptor A3): ExTRI2 (2 up, 0 down); PMID 23564351
- AHRR: ExTRI2; PMID 34698116
- ALOX5: ExTRI2 (3 up, 2 down); PMID 26329759, 25402609, 28500307, 28803964
- ANO1: ExTRI2; PMID 30871776
- AURKB: ExTRI2; PMID 37945831
- BAHCC1: ExTRI2 (2 up, 0 down); PMID 34860830, 27485686
- BAZ1A: ExTRI2; PMID 35940372
- BCL11A: ExTRI2; PMID 34938655, 22427200
- BCL2: ExTRI2 (5 up, 0 down); PMID 34088716, 31413090, 17045827, 36380143, 35778418, 23228943, 15556871, 29240787
- BCL2L1: ExTRI2; PMID 31870784
- BCL2L11: ExTRI2; PMID 31395741
- BCL6: ExTRI2 (5 up, 0 down); PMID 37074193, 31395741, 23107779
- BEX2: ExTRI2; PMID 19835597
- CBLN1: ExTRI2 (3 up, 0 down); PMID 34111112
- CCK: ExTRI2; PMID 23399917
- CCL2: ExTRI2; PMID 35768768, 25817234
- CCL20: ExTRI2; PMID 35434944
- CCND1: ExTRI2 (3 up, 0 down); PMID 27843326, 31840352, 31852898
- CCNL2: ExTRI2; PMID 17908926
- CD14: ExTRI2; PMID 10688900
- CD19: ExTRI2 (2 up, 0 down); PMID 33452395
- CD274: ExTRI2 (3 up, 0 down); PMID 28131992, 37712124
- CD44: ExTRI2; PMID 30548174, 12941810
- CD79B: ExTRI2; PMID 33452395
- CDKN1B: ExTRI2, GEREDB, DoRothEA_A (6 up, 1 down); PMID 19318494, 16169901, 23988911, 32646642, 15640349, 20677832, 11069025
- CDKN2A: ExTRI2 (10 up, 1 down); PMID 19208841, 26168478, 31570196, 19462008, 37627511, 25675863, 19390085, 29786757 and 1 more
- CEBPA: ExTRI2 (2 up, 1 down); PMID 30324339, 32080306, 37633334, 23063977
- CEBPE: ExTRI2; PMID 18776924
- CIITA: ExTRI2; PMID 20181089
- CORO1A: ExTRI2; PMID 30256410
- CSF1R (colony stimulating factor 1 receptor): ExTRI2 (2 up, 0 down); PMID 25529853
- CSPG4: ExTRI2 (2 up, 1 down); PMID 10583275, 33135273, 30635633, 19144982
- CTSZ: ExTRI2; PMID 31090199
- CYB5R2: ExTRI2; PMID 32120024
- CYP1B1 (cytochrome P450 family 1 subfamily B member 1): ExTRI2; PMID 34698116
- DACH1 (dachshund family transcription factor 1): ExTRI2 (3 up, 0 down); PMID 22902925
- DLX2: ExTRI2, Pavlidis2021 (3 up, 1 down); PMID 19212323, 12885948
- DLX3: ExTRI2; PMID 12885948
- DLX4: ExTRI2; PMID 12885948
- DLX5: ExTRI2 (3 up, 0 down); PMID 37633334, 12885948
- DLX6 (distal-less homeobox 6): ExTRI2; PMID 12885948
- DNAJC10 (DnaJ heat shock protein family (Hsp40) member C10): ExTRI2; PMID 37496439
- E2F2: ExTRI2; PMID 35434944
- EBF1: ExTRI2; PMID 27924221
- EED: ExTRI2; PMID 23038103
- ELK1: ExTRI2 (2 up, 0 down); PMID 20362031
- EPAS1: ExTRI2 (2 up, 0 down); PMID 21836617
- EPC1: ExTRI2; PMID 24166297
- EPC2: ExTRI2; PMID 24166297
- EPHB4: ExTRI2; PMID 17047146
- EZH2: ExTRI2 (2 up, 1 down); PMID 24736461, 23038103, 25088689, 23349306
- F2RL1: ExTRI2; PMID 23223577
- FBXO32: ExTRI2; PMID 36961398
- FGF2 (fibroblast growth factor 2): ExTRI2 (2 up, 0 down); PMID 27340869, 24089521
- FHIT: ExTRI2; PMID 16357833, 26188848
- FHL1: ExTRI2; PMID 28094252
- FLT3 (fms related receptor tyrosine kinase 3): ExTRI2 (8 up, 0 down); PMID 27535106, 23107779, 32589720, 19052976, 18024407, 12941810, 33623141, 15956279 and 3 more
- FN1: ExTRI2 (2 up, 0 down); PMID 36527439
- FOXA1: ExTRI2; PMID 34860830
- FOXC2: ExTRI2, DoRothEA_A; PMID 33861394
- FOXM1: ExTRI2; PMID 38025523
- FUT4: ExTRI2; PMID 31807115
- GAB2: ExTRI2; PMID 16736498
- GATA2: ExTRI2; PMID 30679799, 35087776
- GATA3: ExTRI2, GEREDB; PMID 16713978
- GNB2: ExTRI2; PMID 30209403
- GPR34: ExTRI2; PMID 23564351
- GRM5: ExTRI2 (2 up, 0 down); PMID 32345914
- GSTM4: ExTRI2; PMID 35847493
- HLA-DRA: ExTRI2; PMID 20181089
- HMOX1: ExTRI2 (3 up, 0 down); PMID 36362853, 27259240
- HOTAIR: ExTRI2 (2 up, 0 down); PMID 28756022, 24533973, 23375982, 35680797
- HOXA10: ExTRI2, DoRothEA_A (10 up, 1 down); PMID 23108137, 34320268, 25307539, 21518888, 37891368, 24089521, 19220463, 25531430 and 3 more
- HOXA5: ExTRI2; PMID 19220463, 33384715, 27895715, 32378586
- HOXA6: ExTRI2 (4 up, 0 down); PMID 21925392, 25811052
- HOXA7: ExTRI2, DoRothEA_A (15 up, 1 down); PMID 11090074, 21518888, 21925392, 9724755, 15077184, 12665591, 18082152, 10516753 and 8 more
- HOXA9 (homeobox A9): ExTRI2, DoRothEA_A (39 up, 2 down); PMID 20541477, 29777171, 23988911, 15960975, 18483194, 23994619, 21518888, 14522254 and 53 more
- HOXB9 (homeobox B9): ExTRI2 (2 up, 0 down); PMID 21428455
- HOXC10: ExTRI2; PMID 22143955
- HOXC9: ExTRI2; PMID 7477409
- HOXD3: ExTRI2; PMID 17047146
- HSF2: ExTRI2 (2 up, 0 down); PMID 26478434
- IGF2: ExTRI2; PMID 29413895
- IGF2BP3: ExTRI2; PMID 26974154
- IL12B: ExTRI2; PMID 12445799
- IL6: ExTRI2 (2 up, 0 down); PMID 26149390, 17045827
- IRX3: ExTRI2; PMID 36233173
- ISL1: ExTRI2; PMID 36758343, 27485686
- ITGA6: ExTRI2 (2 up, 0 down); PMID 31894899
- ITPA: ExTRI2; PMID 12946992
- KIF26A: ExTRI2; PMID 32120024
- KISS1: ExTRI2; PMID 29302059
- KLRK1: ExTRI2; PMID 12946992
- KRAS: ExTRI2; PMID 36098964
- KRT8: ExTRI2; PMID 17605300
- LEF1: ExTRI2 (3 up, 0 down); PMID 37074193, 34021424, 35434944
- LIN28A: ExTRI2; PMID 27007052, 23079661
- LMO2: ExTRI2; PMID 21459790
- MECOM: ExTRI2 (7 up, 0 down); PMID 31161857, 21190993, 23908472, 22553314, 32892217, 28219220, 21750091, 27995876 and 1 more
- MEIS1: ExTRI2, GEREDB, DoRothEA_A (27 up, 2 down); PMID 15160920, 32764680, 27123834, 27535106, 33967269, 23988911, 21518888, 24445817 and 37 more
- MLLT11: ExTRI2; PMID 21496004, 15217837, 22854283, 7833468
- MMP13: ExTRI2 (2 up, 0 down); PMID 23934123
- MMP3: ExTRI2 (2 up, 0 down); PMID 23934123
- MMP9: ExTRI2 (3 up, 0 down); PMID 29228680, 19219072, 35434944
- MYB: ExTRI2 (5 up, 0 down); PMID 37808852, 31882723, 34228147, 29720585, 29089643
- MYC: ExTRI2 (4 up, 3 down); PMID 34310280, 20677832, 26925584, 16510874, 34088716, 37958457, 16328057, 12637319 and 3 more
- MYF5: ExTRI2 (3 up, 1 down); PMID 31840352, 31534153
- NCBP2: ExTRI2; PMID 34938655
- NFE2L2: ExTRI2 (2 up, 0 down); PMID 27259240, 33802993, 33894310
- NOS3: ExTRI2; PMID 23228943
- NOTCH1: ExTRI2; PMID 28968975
- NOTCH3: ExTRI2; PMID 28968975
- NPAS4: ExTRI2; PMID 28232238
- NRROS (negative regulator of reactive oxygen species): ExTRI2; PMID 24550525
- ONECUT2: ExTRI2; PMID 34860830
- OXTR: ExTRI2; PMID 24183790
- PAX7: ExTRI2 (3 up, 0 down); PMID 31534153
- PCDH20: ExTRI2; PMID 36516779
- PECAM1: ExTRI2; PMID 22926525
- PFKFB4 (6-phosphofructo-2-kinase/fructose-2,6-biphosphatase 4): ExTRI2; PMID 32299611
- PGR: ExTRI2 (2 up, 0 down); PMID 33201593, 22543272
- PITX1: ExTRI2; PMID 34860830
- PITX2: ExTRI2 (2 up, 0 down); PMID 9539779, 34860830, 15556871
- PLA2G4A: ExTRI2; PMID 32879137, 34502319
- POLR2F: ExTRI2; PMID 21030982
- PPARG: ExTRI2 (2 up, 0 down); PMID 32080306, 36142452
- PRB1: ExTRI2; PMID 24736461
- PRDX1: ExTRI2; PMID 35847493
- PRMT5: ExTRI2; PMID 28945229
- PROM1: ExTRI2 (3 up, 0 down); PMID 22337994, 12946992, 37740239, 31807115
- PTGS2: ExTRI2; PMID 20862685, 32879137
- RASGRF1: ExTRI2; PMID 36098964
- RUNX1: ExTRI2 (4 up, 3 down); PMID 23352661, 24449215, 28114278, 22689058, 29748211, 29384595
- RUNX2: ExTRI2 (3 up, 0 down); PMID 30256410, 33555272, 37633334
- RUVBL2: ExTRI2; PMID 23403462
- SCARB1: ExTRI2; PMID 23192982
- SLC1A4: ExTRI2; PMID 32120024
- SLC2A1: ExTRI2; PMID 9629286
- SLC47A2: ExTRI2; PMID 27821436
- SLC8A3: ExTRI2 (4 up, 0 down); PMID 34694864
- SMYD2: ExTRI2; PMID 27655694
- SNAI1: ExTRI2; PMID 36527439
- SOX2: ExTRI2; PMID 30089852, 38025523
- SP7: ExTRI2; PMID 37633334
- SP9 (Sp9 transcription factor): ExTRI2; PMID 27485686
- SPARC: ExTRI2 (2 up, 0 down); PMID 16424866
- SPI1: ExTRI2; PMID 22012064, 24445817
- SPIN1 (spindlin 1): ExTRI2; PMID 24589551
- ST3GAL6: ExTRI2; PMID 30613961
- SULT1A1: ExTRI2; PMID 32120024
- SUZ12: ExTRI2; PMID 23038103
- TAC3: ExTRI2; PMID 29302059
- TCF7: ExTRI2; PMID 37074193
- TET1: ExTRI2 (3 up, 0 down); PMID 23818607, 26791235, 33894310
- TGFB1: ExTRI2; PMID 37163116
- TGIF1: ExTRI2; PMID 25349154
- TIFAB (TIFA inhibitor): ExTRI2; PMID 34877491
- TIMP3: ExTRI2 (2 up, 0 down); PMID 33653378, 19835597
- TLR4: ExTRI2 (4 up, 0 down); PMID 32151962, 30710046, 32205424, 33440307, 36822092, 36822094
- TNFSF10: ExTRI2; PMID 25779046
- TPT1: ExTRI2; PMID 33428595
- TRIB2: ExTRI2; PMID 30324339
- TRPM4: ExTRI2; PMID 32320859
- TSC22D1 (TSC22 domain family member 1): ExTRI2; PMID 32120024
- TWIST1: ExTRI2; PMID 37767575
- VDAC1: ExTRI2; PMID 32436862
- VEGFA: ExTRI2 (2 up, 0 down); PMID 21836617, 22926525
- WNT5A: ExTRI2; PMID 28880717
- WT1: ExTRI2; PMID 16341043
- YBX2: ExTRI2; PMID 34819492
- YTHDF2: ExTRI2; PMID 36973285
- ZEB1: ExTRI2; PMID 28830551, 30121551
- ZNF503: ExTRI2; PMID 34860830
- ZNF521 (zinc finger protein 521): ExTRI2 (3 up, 0 down); PMID 28412727, 28615219, 34639154

Repressed targets (63):
- HAVCR1 (hepatitis A virus cellular receptor 1): ExTRI2; PMID 37733875
- F2R (coagulation factor II thrombin receptor): ExTRI2; PMID 27819671
- CASP9 (caspase 9): ExTRI2; PMID 34088716
- GADD45G (growth arrest and DNA damage inducible gamma): ExTRI2; PMID 33945602
- SOCS5 (suppressor of cytokine signaling 5): ExTRI2; PMID 30974024
- CDK6 (cyclin dependent kinase 6): ExTRI2 (2 up, 2 down); PMID 24736461, 34065376, 11930009, 24764564, 29240787
- ETS1 (ETS proto-oncogene 1, transcription factor): ExTRI2; PMID 30974389, 26625313
- SLC5A8 (solute carrier family 5 member 8): ExTRI2 (1 up, 1 down); PMID 18566324
- S100A8 (S100 calcium binding protein A8): ExTRI2 (1 up, 1 down); PMID 22282267
- MIR26A1 (microRNA 26a-1): ExTRI2 (0 up, 2 down); PMID 26791235
- TP53 (tumor protein p53): ExTRI2 (1 up, 2 down); PMID 10233872, 15851483, 36068197, 8824725, 9616138
- OLIG2 (oligodendrocyte transcription factor 2): ExTRI2; PMID 19212323
- CDKN3 (cyclin dependent kinase inhibitor 3): ExTRI2; PMID 15640349, 29718303
- PSIP1 (PC4 and SRSF1 interacting protein 1): ExTRI2; PMID 23318960
- NCAM1 (neural cell adhesion molecule 1): ExTRI2; PMID 37852994
- HMGA2 (high mobility group AT-hook 2): ExTRI2 (1 up, 1 down); PMID 26403224
- ITGAM (integrin subunit alpha M): ExTRI2 (1 up, 2 down); PMID 34582559, 34228147, 11840285
- DCTN6 (dynactin subunit 6): ExTRI2 (1 up, 2 down); PMID 19031738, 24735925
- GATA4 (GATA binding protein 4): ExTRI2 (1 up, 1 down); PMID 34860830, 26625313
- SLC2A2 (solute carrier family 2 member 2): ExTRI2 (1 up, 1 down); PMID 9629286
- MIR128-2 (microRNA 128-2): ExTRI2; PMID 19749093
- HES1 (hes family bHLH transcription factor 1): ExTRI2 (0 up, 3 down); PMID 37852994, 17551948
- ASCL1 (achaete-scute family bHLH transcription factor 1): ExTRI2; PMID 19212323
- MIR139 (microRNA 139): ExTRI2; PMID 34741119
- CXXC5 (CXXC finger protein 5): ExTRI2; PMID 25805812
- HOXC8 (homeobox C8): ExTRI2, DoRothEA_A (2 up, 2 down); PMID 20677832, 20541251, 10588712, 32021283, 20046871
- S100A9 (S100 calcium binding protein A9): ExTRI2 (1 up, 1 down); PMID 22282267
- POLR2M (RNA polymerase II subunit M): ExTRI2; PMID 34741119
- MIR511 (microRNA 511): ExTRI2; PMID 26762252
- MEN1 (menin 1): ExTRI2 (1 up, 1 down); PMID 29672864, 37492626, 22327296, 21757704, 17671196
- PIK3C2B (phosphatidylinositol-4-phosphate 3-kinase catalytic subunit type 2 beta): ExTRI2; PMID 27932267
- IL23A (interleukin 23 subunit alpha): ExTRI2; PMID 21757616
- TH (tyrosine hydroxylase): ExTRI2; PMID 37852994
- PEG10 (paternally expressed 10): ExTRI2 (1 up, 1 down); PMID 29142068
- MME (membrane metalloendopeptidase): ExTRI2; PMID 19144982
- MIR29A (microRNA 29a): ExTRI2; PMID 21818844
- PCNA (proliferating cell nuclear antigen): ExTRI2 (1 up, 1 down); PMID 16951254, 12637319, 37335206
- RIGI (RNA sensor RIG-I): ExTRI2; PMID 35535819
- CBFB (core-binding factor subunit beta): ExTRI2 (0 up, 3 down); PMID 24449215
- CDH1 (cadherin 1): ExTRI2 (1 up, 2 down); PMID 36068197, 36527439
- E2F1 (E2F transcription factor 1): ExTRI2; PMID 24344198
- CDKN1A (cyclin dependent kinase inhibitor 1A): ExTRI2 (1 up, 3 down); PMID 15851483, 32646642, 20406979, 11069025, 27819671
- HIF1A (hypoxia inducible factor 1 subunit alpha): ExTRI2, GEREDB (1 up, 1 down); PMID 18710947, 22926525, 30139811
- LCN2 (lipocalin 2): ExTRI2; PMID 37733875
- CDKN2C (cyclin dependent kinase inhibitor 2C): ExTRI2 (2 up, 2 down); PMID 32646642, 15640349, 29718303
- BASP1 (brain abundant membrane attached signal protein 1): ExTRI2; PMID 36961398
- ITGB3 (integrin subunit beta 3): ExTRI2; PMID 34228147
- MDM2 (MDM2 proto-oncogene): ExTRI2; PMID 15851483
- GYPA (glycophorin A (MNS blood group)): ExTRI2; PMID 34228147
- YAP1 (Yes1 associated transcriptional regulator): ExTRI2; PMID 33288878, 37246732
- ID2 (inhibitor of DNA binding 2): ExTRI2 (1 up, 1 down); PMID 27374225, 20565746
- MIR503 (microRNA 503): ExTRI2; PMID 19956200
- MIR221 (microRNA 221): ExTRI2; PMID 19749093
- PBX3 (PBX homeobox 3): ExTRI2; PMID 32764680, 23818607, 28411381
- MIR495 (microRNA 495): ExTRI2; PMID 23132946
- PRDM16 (PR/SET domain 16): ExTRI2 (1 up, 1 down); PMID 29878897, 23744037
- CDK2 (cyclin dependent kinase 2): ExTRI2; PMID 12637319
- TERT (telomerase reverse transcriptase): ExTRI2 (1 up, 1 down); PMID 20686504
- BAX (BCL2 associated X, apoptosis regulator): ExTRI2; PMID 15851483
- POLA1 (DNA polymerase alpha 1, catalytic subunit): ExTRI2; PMID 12637319
- S100A6 (S100 calcium binding protein A6): ExTRI2; PMID 28646023
- AKT1 (AKT serine/threonine kinase 1): ExTRI2 (2 up, 2 down); PMID 23074275, 36970726
- MIR150 (microRNA 150): ExTRI2; PMID 23079661

Targets with no sign in the literature, given a positive sign by the database's default rules (113):
- ABCB1 (ATP binding cassette subfamily B member 1): ExTRI2, GEREDB; PMID 20861184, 24030729
- ABCC1 (ATP binding cassette subfamily C member 1 (ABCC1 blood group)): ExTRI2; PMID 24030729
- ABCG2 (ATP binding cassette subfamily G member 2 (JR blood group)): ExTRI2; PMID 24030729
- AFDN (afadin, adherens junction formation factor): ExTRI2; PMID 34894139
- AHR (aryl hydrocarbon receptor): ExTRI2; PMID 24517546
- ANKRD2 (ankyrin repeat domain 2): ExTRI2; PMID 24244196
- ARHGDIA (Rho GDP dissociation inhibitor alpha): ExTRI2; PMID 36111497, 37671980
- ATAD2 (ATPase family AAA domain containing 2): ExTRI2; PMID 23038103
- ATP2B2 (ATPase plasma membrane Ca2+ transporting 2): ExTRI2; PMID 24517546
- AURKA (aurora kinase A): ExTRI2; PMID 25912306
- BEX1 (brain expressed X-linked 1): ExTRI2; PMID 15920485
- BRAF (B-Raf proto-oncogene, serine/threonine kinase): ExTRI2; PMID 32698374
- BTBD18 (BTB domain containing 18): ExTRI2; PMID 20598370
- BTK (Bruton tyrosine kinase): ExTRI2; PMID 34440129
- BTN3A1 (butyrophilin subfamily 3 member A1): ExTRI2; PMID 28785923
- CADM1 (cell adhesion molecule 1): ExTRI2; PMID 19835597
- CAV1 (caveolin 1): ExTRI2; PMID 31635808
- CCNA2 (cyclin A2): ExTRI2; PMID 25267403
- CD72 (CD72 molecule): ExTRI2; PMID 33727310
- CD93 (CD93 molecule): ExTRI2; PMID 26387756
- COX4I2 (cytochrome c oxidase subunit 4I2): ExTRI2; PMID 33151904
- CT45A2 (cancer/testis antigen family 45 member A2): ExTRI2; PMID 20920256
- CTNNB1 (catenin beta 1): ExTRI2; PMID 34138730
- CXCL10 (C-X-C motif chemokine ligand 10): ExTRI2; PMID 24205083, 35252945
- CXCL8 (C-X-C motif chemokine ligand 8): ExTRI2; PMID 36055087
- DEPTOR (DEP domain containing MTOR interacting protein): ExTRI2; PMID 28970883
- DNMT1 (DNA methyltransferase 1): ExTRI2; PMID 21116279
- DOT1L (DOT1 like histone lysine methyltransferase): ExTRI2; PMID 32398749, 35331314, 27151433, 26199140
- DRC4 (dynein regulatory complex subunit 4): ExTRI2; PMID 30228180
- DRD5 (dopamine receptor D5): ExTRI2; PMID 24517546
- EDC4 (enhancer of mRNA decapping 4): ExTRI2; PMID 30833276
- ELN (elastin): ExTRI2; PMID 25457206
- EP300 (EP300 lysine acetyltransferase): ExTRI2; PMID 37055414
- EPHA2 (EPH receptor A2): ExTRI2; PMID 26083390
- EYA1 (EYA transcriptional coactivator and phosphatase 1): ExTRI2; PMID 23908472
- FAT1 (FAT atypical cadherin 1): ExTRI2; PMID 27050521
- FNBP1 (formin binding protein 1): ExTRI2; PMID 11438682
- FOSB (FosB proto-oncogene, AP-1 transcription factor subunit): ExTRI2; PMID 22427200
- FOXC1 (forkhead box C1): DoRothEA_A
- FRAT2 (FRAT regulator of Wnt signaling pathway 2): ExTRI2; PMID 23074275
- GALNT12 (polypeptide N-acetylgalactosaminyltransferase 12): ExTRI2; PMID 24983772
- GAS7 (growth arrest specific 7): ExTRI2; PMID 10706619
- GLT8D1 (glycosyltransferase 8 domain containing 1): ExTRI2; PMID 34938655
- GRIN2B (glutamate ionotropic receptor NMDA type subunit 2B): ExTRI2; PMID 25467983
- H6PD (hexose-6-phosphate dehydrogenase/glucose 1-dehydrogenase): ExTRI2; PMID 24983772
- HIPK2 (homeodomain interacting protein kinase 2): ExTRI2; PMID 24517546
- HOXA1 (homeobox A1): DoRothEA_A
- HOXA11 (homeobox A11): DoRothEA_A
- HOXA13 (homeobox A13): DoRothEA_A
- HOXA2 (homeobox A2): ExTRI2; PMID 18079182
- HOXA4 (homeobox A4): ExTRI2; PMID 27895715
- HOXC13 (homeobox C13): ExTRI2; PMID 19922474
- HOXC6 (homeobox C6): ExTRI2; PMID 21683083, 25725483
- ID1 (inhibitor of DNA binding 1): ExTRI2; PMID 26944543
- IDO1 (indoleamine 2,3-dioxygenase 1): ExTRI2; PMID 37712124
- IFNG (interferon gamma): ExTRI2; PMID 35551428
- IFNK (interferon kappa): ExTRI2; PMID 35358091
- IKZF1 (IKAROS family zinc finger 1): ExTRI2; PMID 19131787
- IL13 (interleukin 13): ExTRI2; PMID 22039304
- IL17A (interleukin 17A): ExTRI2; PMID 35551428
- KAT6A (lysine acetyltransferase 6A): ExTRI2; PMID 37055414
- KAT7 (lysine acetyltransferase 7): ExTRI2; PMID 32764680
- KDM1A (lysine demethylase 1A): ExTRI2; PMID 37055414
- KLF11 (KLF transcription factor 11): ExTRI2; PMID 38025523
- KMT2D (lysine methyltransferase 2D): ExTRI2; PMID 28609655
- KNL1 (kinetochore scaffold 1): ExTRI2; PMID 12618766
- LAMP5 (lysosome associated membrane protein 5): ExTRI2; PMID 33910331
- LGR5 (leucine rich repeat containing G protein-coupled receptor 5): ExTRI2; PMID 33349639
- LILRB4 (leukocyte immunoglobulin like receptor B4): ExTRI2; PMID 35795094
- MAML2 (mastermind like transcriptional coactivator 2): ExTRI2; PMID 25031740
- MAP3K5 (mitogen-activated protein kinase kinase kinase 5): ExTRI2; PMID 32792914
- MAP4K1 (mitogen-activated protein kinase kinase kinase kinase 1): ExTRI2; PMID 36213329
- MAT2A (methionine adenosyltransferase 2A): ExTRI2; PMID 33948996
- MBNL1 (muscleblind like splicing regulator 1): ExTRI2; PMID 32398749
- MCL1 (MCL1 apoptosis regulator, BCL2 family member): ExTRI2; PMID 31413090, 19965632
- MEF2C (myocyte enhancer factor 2C): ExTRI2; PMID 33150819
- MEF2D (myocyte enhancer factor 2D): ExTRI2; PMID 34597364
- MEIS2 (Meis homeobox 2): ExTRI2; PMID 25834037
- MLLT1 (MLLT1 super elongation complex subunit): GEREDB; PMID 7900984, 18952892
- MLLT3 (MLLT3 super elongation complex subunit): ExTRI2; PMID 24517546, 10861294
- NKX2-1 (NK2 homeobox 1): ExTRI2; PMID 23637834
- NOS2 (nitric oxide synthase 2): ExTRI2; PMID 20862685
- NPM1 (nucleophosmin 1): ExTRI2; PMID 27535106
- NUTM2A (NUT family member 2A): ExTRI2; PMID 34440129
- PARP1 (poly(ADP-ribose) polymerase 1): ExTRI2; PMID 32996365
- PARP8 (poly(ADP-ribose) polymerase family member 8): ExTRI2; PMID 24517546
- PICALM (phosphatidylinositol binding clathrin assembly protein): ExTRI2; PMID 21706055
- PLK1 (polo like kinase 1): ExTRI2; PMID 34006870
- POU2F2 (POU class 2 homeobox 2): ExTRI2; PMID 27440728
- PRMT1 (protein arginine methyltransferase 1): ExTRI2; PMID 28978671
- PRPF19 (pre-mRNA processing factor 19): ExTRI2; PMID 34440129
- PSMB8 (proteasome 20S subunit beta 8): ExTRI2; PMID 38049829
- PTPN11 (protein tyrosine phosphatase non-receptor type 11): ExTRI2; PMID 36204688
- PTTG1 (PTTG1 regulator of sister chromatid separation, securin): ExTRI2; PMID 35033090
- RARA (retinoic acid receptor alpha): ExTRI2; PMID 24769646
- RASA1 (RAS p21 protein activator 1): ExTRI2; PMID 14978793
- ROR2 (ROR family WNT receptor 2): ExTRI2; PMID 24517546
- SCUBE1 (signal peptide, CUB domain and EGF like domain containing 1): ExTRI2; PMID 36005562
- SENP6 (SUMO specific peptidase 6): ExTRI2; PMID 32764680
- SETD1A (SET domain containing 1A, histone lysine methyltransferase): ExTRI2; PMID 32398749
- SIX1 (SIX homeobox 1): ExTRI2; PMID 33054052
- SOCS3 (suppressor of cytokine signaling 3): ExTRI2; PMID 22753940
- STAT4 (signal transducer and activator of transcription 4): ExTRI2; PMID 28733487
- SUV39H1 (SUV39H1 histone lysine methyltransferase): ExTRI2; PMID 33037410
- TAS1R3 (taste 1 receptor member 3): ExTRI2; PMID 24517546
- TFAP2A (transcription factor AP-2 alpha): ExTRI2; PMID 21047783
- TFF1 (trefoil factor 1): ExTRI2; PMID 24288367, 22543272
- TNF (tumor necrosis factor): ExTRI2; PMID 22231731, 20056579
- UGP2 (UDP-glucose pyrophosphorylase 2): ExTRI2; PMID 24983772
- UGT1A1 (UDP glucuronosyltransferase family 1 member A1): ExTRI2; PMID 29025858
- VCAN (versican): ExTRI2; PMID 26901613
- WDR45 (WD repeat domain 45): ExTRI2; PMID 30553463
- WNT10B (Wnt family member 10B): ExTRI2; PMID 35551428
